Organism: Thermotoga petrophila (strain ATCC BAA-488 / DSM 13995 / JCM 10881 / RKU-1)

Sub-pathway: L-seryl-tRNA(Sec) from L-serine and tRNA(Sec)
Step 1 of 1: Serine--tRNA ligase, gene serS (Tpet_1404), UniProt A5IMJ4, EC 6.1.1.11
  tRNA(Ser) + L-serine + ATP = L-seryl-tRNA(Ser) + AMP + diphosphate + H(+) [RHEA:12292]
  tRNA(Sec) + L-serine + ATP = L-seryl-tRNA(Sec) + AMP + diphosphate + H(+) [RHEA:42580]
  Location: Cytoplasm
  Function: Catalyzes the attachment of serine to tRNA(Ser). Is also able to aminoacylate tRNA(Sec) with serine, to form the misacylated tRNA L-seryl-tRNA(Sec), which will be further converted into selenocysteinyl-tRNA(Sec).
  Evidence for the pathway: by sequence model

Pathway: selenocysteinyl-tRNA(Sec) biosynthesis (aminoacyl-trna biosynthesis) in Thermotoga petrophila (strain ATCC BAA-488 / DSM 13995 / JCM 10881 / RKU-1).
